MNXR184225: reaction in the MetaNetX namespace

Reaction: 15-O-deacetylcalonectrin + Flavin + H2O = isotrichodermin + Reduced flavin + O2
Not balanced or not checked.
Compounds:
- 15-O-deacetylcalonectrin (MNXM164060; seedM:cpd34398), C17H24O5, charge 0, SMILES CC(=O)O[C@@H]1C[C@@]2(C)C3(CO3)[C@@H]1O[C@@H]1C=C(C)CC[C@@]12CO
- Flavin (MNXM729101; seedM:cpd11630), C12H9N4O2*, charge 0, SMILES [*]N1C2=CC(C)=C(C)C=C2N=C2C(=O)NC(=O)N=C21
- H2O (WATER; mnx:WATER), H2O, charge 0, SMILES [H]O[H]
- isotrichodermin (MNXM727690; seedM:cpd34840), C17H24O4, charge 0, SMILES CC(=O)O[C@@H]1C[C@@]2(C)C3(CO3)[C@@H]1O[C@@H]1C=C(C)CC[C@@]12C
- Reduced flavin (MNXM728242; seedM:cpd21035), C12H11N4O2*, charge 0, SMILES [*]N1C2=CC(C)=C(C)C=C2NC2C(=O)NC(=O)N=C21
- O2 (MNXM735438; chebi:15379), O2, charge 0, SMILES O=O

The same reaction in each source database:
- ModelSEED rxn41739: O2 + Reduced flavin + isotrichodermin = H2O + H+ + Flavin + 15-O-deacetylcalonectrin
